triethyl-(beta-4-stilbenoxyethyl)ammonium
Homo sapiens, Comparative Toxicogenomics Database, MeSH C118602

Triethyl-(beta-4-stilbenoxyethyl)ammonium results in decreased activity of protein:
- KCNH2 (PMID 28551711)

Interactions in context:
- EGR1 protein inhibits the reaction [triethyl-(beta-4-stilbenoxyethyl)ammonium inhibits the reaction [Nicotine results in increased secretion of FGF2 protein]] (PMID 22198237)
- triethyl-(beta-4-stilbenoxyethyl)ammonium inhibits the reaction [Nicotine promotes the reaction [EGR1 protein binds to FGF2 promoter]] (PMID 22198237)
- [triethyl-(beta-4-stilbenoxyethyl)ammonium inhibits the reaction [Nicotine promotes the reaction [EGR1 protein binds to FGF2 promoter]]] which results in decreased expression of FGF2 mRNA (PMID 22198237)
- triethyl-(beta-4-stilbenoxyethyl)ammonium inhibits the reaction [Nicotine results in increased expression of EGR1 protein] (PMID 22198237)
- triethyl-(beta-4-stilbenoxyethyl)ammonium inhibits the reaction [Nicotine results in increased secretion of FGF2 protein] (PMID 22198237)

Effects on cell and tissue processes:
- FGF2 protein inhibits the reaction [triethyl-(beta-4-stilbenoxyethyl)ammonium inhibits the reaction [Nicotine results in increased angiogenesis]], in Lung, Microvessels, Endothelial Cells, Tumor Cells, Cultured (PMID 22198237)
- PHA-568487E inhibits the reaction [triethyl-(beta-4-stilbenoxyethyl)ammonium inhibits the reaction [Nicotine results in increased angiogenesis]], in Lung, Microvessels, Endothelial Cells, Tumor Cells, Cultured (PMID 22198237)
- PNU-282987 inhibits the reaction [triethyl-(beta-4-stilbenoxyethyl)ammonium inhibits the reaction [Nicotine results in increased angiogenesis]], in Lung, Microvessels, Endothelial Cells, Tumor Cells, Cultured (PMID 22198237)
- triethyl-(beta-4-stilbenoxyethyl)ammonium inhibits the reaction [Nicotine results in increased angiogenesis], in Lung, Microvessels, Endothelial Cells, Tumor Cells, Cultured (PMID 22198237)
- triethyl-(beta-4-stilbenoxyethyl)ammonium inhibits the reaction [Nicotine results in increased angiogenesis], in Lung, Cell Line, Tumor (PMID 22198237)
- triethyl-(beta-4-stilbenoxyethyl)ammonium inhibits the reaction [Nicotine results in increased cell population proliferation], in Lung, Microvessels, Endothelial Cells, Tumor Cells, Cultured (PMID 22198237)
- triethyl-(beta-4-stilbenoxyethyl)ammonium inhibits the reaction [Nicotine affects cellular calcium ion homeostasis], in Mesencephalon, Cell Line (PMID 33778899)
- triethyl-(beta-4-stilbenoxyethyl)ammonium inhibits the reaction [desnitroimidacloprid results in increased positive regulation of cytosolic calcium ion concentration], in Embryo, Mammalian, Neural Stem Cells, Cell Line (PMID 34628512)
